Organism: Homo sapiens

Complexes listed under this subunit:
- [this subunit] x10, NLRP3 x10 [PDB; PDB:8ej4, PDB:8sxn, PDB:6npy]
- [this subunit] x4 [PDB; PDB:6s75, PDB:6s76, PDB:8ws1, PDB:6s73, PDB:8ws0]

Subunit: NEK7